Reaction: Lysyl-Glutaminyl-Phenylalanine (MNXM744783) [side 1] = Lysyl-Glutaminyl-Phenylalanine (MNXM744783) [side 2]
Mass and charge balanced. Transport between compartments.
Compounds:
- Lysyl-Glutaminyl-Phenylalanine (MNXM744783; biggM:lysglnphe), C20H32N5O5, charge 1, SMILES NC(=O)CC[C@H](NC(=O)[C@H](N)CCCC[NH3+])C(=O)N[C@H](CC1=CC=CC=C1)C(=O)O

The same reaction in each source database:
- BiGG: Lysyl-Glutaminyl-Phenylalanine [model boundary] = Lysyl-Glutaminyl-Phenylalanine [extracellular]

Names: Exchange of LysGlnPhe

Source identifiers: BiGG EX_lysglnphe_e
MetaNetX MNXR156899
